Organism: Homo sapiens
Source: CORUM
Cell line: Xenopus oocytes, human neuroblastoma SH-SY5Y cell line
Purification: biophysical; cosedimentation through density gradient; immunodepleted coimmunoprecipitation
Reference: PMID 8663494

Subunits (3):
- CHRNA5 (cholinergic receptor nicotinic alpha 5 subunit): Neuronal acetylcholine receptor subunit alpha-5
- CHRNB4 (cholinergic receptor nicotinic beta 4 subunit): Neuronal acetylcholine receptor subunit beta-4
- CHRNA3 (cholinergic receptor nicotinic alpha 3 subunit): Neuronal acetylcholine receptor subunit alpha-3

Complex: CHRNA3-CHRNA5-CHRNB4 complex
The alpha5 (CHRNA5) nAChR subunit alters nAChR conductance, affinity and desensitization kinetics (PMID: 18381563).
Functions: acetylcholine receptor signaling pathway
